Fludrocortisone
organism not stated, Comparative Toxicogenomics Database, MeSH D005438

Interactions in context:
- Fludrocortisone binds to and results in increased activity of NR3C2 protein (PMID 16566900)
